Tetrahydrofolate interconversion in Escherichia coli O81 (strain ED1a)

Class: One-carbon metabolism

Member: Bifunctional protein FolD, gene folD (ECED1_0549), UniProt B7MRJ2, EC 1.5.1.5, 3.5.4.9
  (6R)-5,10-methylene-5,6,7,8-tetrahydrofolate + NADP(+) = (6R)-5,10-methenyltetrahydrofolate + NADPH [RHEA:22812]
  (6R)-5,10-methenyltetrahydrofolate + H2O = (6R)-10-formyltetrahydrofolate + H(+) [RHEA:23700]
  Function: Catalyzes the oxidation of 5,10-methylenetetrahydrofolate to 5,10-methenyltetrahydrofolate and then the hydrolysis of 5,10-methenyltetrahydrofolate to 10-formyltetrahydrofolate.
  Evidence for the pathway: by sequence model
Member: Serine hydroxymethyltransferase, gene glyA (ECED1_2978), UniProt B7MYI0, EC 2.1.2.1
  (6R)-5,10-methylene-5,6,7,8-tetrahydrofolate + glycine + H2O = (6S)-5,6,7,8-tetrahydrofolate + L-serine [RHEA:15481]
  Cofactors: pyridoxal 5'-phosphate
  Location: Cytoplasm
  Evidence for the pathway: by sequence model
